# KIR2DL5B
Organism: Homo sapiens
Identifier: Q8NHK3
Protein name: Killer cell immunoglobulin-like receptor 2DL5B

Regulation collected from pathway and interaction resources:
PVR (Poliovirus receptor) acts on KIR2DL5B [ICELLNET; PMID 32822567]
Signalling regulators without a cited paper, each activates KIR2DL5B: HLA-B [KEGG]

Intercellular roles and location: cell adhesion, cell surface, plasma membrane, plasma membrane transmembrane, receptor, transmembrane, transmembrane predicted